Organisms with evidence: Zea mays, Aphelandra squarrosa, Coix lacryma-jobi, Triticum aestivum, Zea mays
Source: PlantCyc 17.0

Reactions in order:
1. DIBOA-β-D-glucoside + dioxygen + 2-oxoglutarate => TRIBOA-β-D-glucoside + succinate + CO2 (EC 1.14.11.59)
   enzyme: 2-oxoglutarate-dependent dioxygenase [Zea mays], encoded by Bx6; evidence: PMID 12620350. Note: Maize mutants having a disrupted Bx6 gene no longer accumulate DIMBOA and instead show elevated amounts of DIBOA. This gene is thought to encode a 2-oxoglutarate-dependent dioxygenase responsible for the C-7 hydroxylation of DIBOA into TRIBOA. The exact nature of the substrate for this enzyme, however, remains to be confirmed. At the time of this review, this enzyme has not been purified and no enzymatic information is yet available.
2. S-adenosyl-L-methionine + TRIBOA-β-D-glucoside => DIMBOA-β-D-glucoside + S-adenosyl-L-homocysteine + H+ (EC 2.1.1.241)
   enzyme: TRIBOA O-methylase [Zea mays], encoded by bx7
   enzyme: TRIBOA-glucoside methyltransferase [Zea mays], encoded by Bx7; evidence: PMID 18192444. Note: TRIBOA-β-D-glucoside was used as substrate to purify the putative O-methyltransferase that catalyzes the last step in benzoxazinoid biosynthesis of maize. Analysis of individual active fractions on SDS-PAGE gels revealed a band with a molecular mass of about 40 kD. The protein was purified from the band and subjected to amino-acid sequencing. The sequence was used to identify the Bx7 gene. The protein belongs to the family of class II OMTs, and is predominantly expressed in the maize seedling. The gene was cloned and expressed in E. coli as a His-tagged protein, and the recombinant protein was purified to homogeneity. The only substance that served as a substrate for the purified protein was TRIBOA-β-D-glucoside.

Genes (3): Bx6, bx7, Bx7

Pathway name: DIMBOA-glucoside biosynthesis

Identifier: PWY-6950
Pathway class: Phytoalexin Biosynthesis
Part of: superpathway of benzoxazinoid glucosides biosynthesis
Linked pathways: DIMBOA-β-D-glucoside -> S-adenosyl-L-methionine + DIMBOA-β-D-glucoside => H+ + HMDBOA-glucoside + S-adenosyl-L-homocysteine; DIBOA-glucoside biosynthesis
Expected taxonomic range: Magnoliopsida
References: PMID 18192444, 12359519, 19577780, 10804466, 12239364

Summary:
General Background Benzoxazinoids were identified in the early 1960s as secondary metabolites of the grasses (including the major agricultural crops maize (Zea mays), wheat (Triticum aestivum), and rye (Secale cereale)) that function as natural pesticides and exhibit allelopathic properties [PMID 10804466]. Benzoxazinoids are synthesized in two subfamilies of the Poaceae and sporadically in single species of the dicots [PMID 19577780]. They play an important role in defense against pests such as insects, pathogenic fungi and bacteria. The most common benzoxazinoids are DIBOA and DIMBOA. Since the aglycone benzoxazinoids are autotoxic, they are stored in glucosylated forms that have reduced chemical reactivity [PMID 10804466]. The glucosides are stored in the vacuoles [PMID 12239364]. This allows the plants to store the toxic compounds in anticipation of pathogen attacks, prompting the suggestion to name these compounds "phytoanticipins". For the sythesis of DIBOA-β-D-glucoside, please see DIBOA-glucoside biosynthesis. About This Pathway While DIBOA is the main benzoxazinoid in some plants, including barley, in most other benzoxazinoid-producing plants, such as maize, DIBOA-β-D-glucoside is further converted to DIMBOA-β-D-glucoside [PMID 19577780] by a two-step hydroxylation/methylation at position C7, catalyzed by Bx6 and Bx7, respectively [PMID 18192444]. In addition, DIMBOA-β-D-glucoside has been reported to be further methylated in maize into HMDBOA-glucoside [PMID 12359519]. HMDBOA-glucoside is relatively lipophilic amongst benzoxazinoid glucosides, a property that may affect its absorption by pathogens at the site of interaction [PMID 12359519]. A number of defense reaction elicitors (chitin and chitosan fragments, heavy metal ions such as copper and jasmonic acid) have been shown to lead to the production of HDMBOA-glucoside in wheat, maize and Job's Tears plants [PMID 11314951, 12359519].
